MYF5 (myogenic factor 5)
Signalling relations curated in SPIKE. Organism: Homo sapiens.

Interacts with: ID3 [PMID 9242638]; ID2 [PMID 9242638]; ID1 [PMID 9242638]